Organism: Saccharomyces cerevisiae S288C
Assembly: Heteroundecamer

Components:
magnesium(2+) (CHEBI:18420), 2 copies
RRP43 (Exosome complex component RRP43, UniProt P25359), 1 copy
RRP4 (Exosome complex component RRP4, UniProt P38792), 1 copy
SKI6 (Exosome complex component SKI6, UniProt P46948), 1 copy
MTR3 (Exosome complex component MTR3, UniProt P48240), 1 copy
RRP46 (Exosome complex component RRP46, UniProt P53256), 1 copy
CSL4 (Exosome complex component CSL4, UniProt P53859), 1 copy
RRP45 (Exosome complex component RRP45, UniProt Q05636), 1 copy
DIS3 (Exosome complex exonuclease DIS3, UniProt Q08162), 1 copy
RRP40 (Exosome complex component RRP40, UniProt Q08285), 1 copy
RRP42 (Exosome complex component RRP42, UniProt Q12277), 1 copy

Ligands: manganese(2+) (Mn2+, CHEBI:29035): can replace Mg2+ as cofactor
PDB structures: 4oo1
Evidence: biological system reconstruction evidence based on paralogy evidence used in manual assertion (ECO:0005546)
References: PMID 23376952, PMID 19129231, PMID 17643380, PMID 10465791, PMID 9562621, PMID 26726035, PMID 23910895, PMID 23352926, PMID 17174896, PMID 27345150

Complex: Cytoplasmic exosome complex, DIS3 variant
Complex Portal accession: CPX-603

3-prime to 5-prime exo- and endoribonuclease complex that is involved in RNA maturation and degradation which include the removal of unstable and aberrant transcripts and may also regulate the levels of specific transcripts in response to environmental factors. Restricted to processing linear and circular single-stranded RNAs only. RNAs with complex secondary structures, particularly at the 3-prime end of the molecule, may have to be unwound or pre-processed by co-factors prior to entering the complex. Although some RNAs may be targeted directly to the catalytic subunit, the majority of substrates enter the barrel-like structure of the exosome through a pore at the centre of the cap and are threaded through the central channel in a 3-prime to 5-prime orientation. The ribonuclease activity of the catalytic subunit facilitates the degradation process. Two different exosomes exist in yeast, one found in the nucleus and nucleolus (CPX-599), the other form is lacking the RRP6 (Q12149) subunit and is found in the cytosol (this complex). The cytoplasmic RNA exosome is involved in general mRNA turnover (esp of Polymerase III transcripts) and specifically degrades inherently unstable mRNAs containing AU-rich elements (AREs) within their 3-prime untranslated regions and cytoplasmic rRNAs that have undergone polyadenylation. Degrades mRNAs subject to RNA interference and is involved in the following mRNA decay pathways: mRNAs with premature termination codons (PTCs; the nonsense mediated decay (NMD) pathway), ones lacking termination codons altogether (the non-stop decay (NSD) pathway) and ones where ribosomes stall (the no-go decay (NGD) pathway). May be involved in degradation of histone mRNA.

Properties: The RNA exosome contains a catalytically inactive but evolutionarily conserved core complex of 9 subunits (Exo-9). This barrel-shaped Exo-9 is formed by a hexameric ring of RNase PH domain-containing subunits RRP41-RRP45, RRP46-RRP43 and MTR3-RRP42, and a peripheral cap consisting of S1 domain-containing components CSL4, RRP4 and RRP40 located on the top of the ring structure. Exo-9 has no exoribonuclease activity but facilitates the binding and presentation of RNA for ribonucleolysis and serves as a scaffold for the association with the catalytic subunit. Full ribonuclease activity is only achieved when DIS3 (RRP44) binds to the base of Exo-9.

Gene Ontology: 3'-5'-exoribonuclease activity (GO:0000175); endoribonuclease activity, producing 5'-phosphomonoesters (GO:0016891); RNA processing (GO:0006396); RNA binding (GO:0003723); exosome (RNase complex) (GO:0000178); RNA catabolic process (GO:0006401); nucleus (GO:0005634); nucleolus (GO:0005730)